Isoliquiritigenin <=> Butein
KEGG reaction R07994

Equation
Isoliquiritigenin <=> Butein

Compounds
- Butein (C08578, C15H12O5)
- Isoliquiritigenin (C08650, C15H12O4)

Substrate-product pairs
- Butein / Isoliquiritigenin (RC00046)

Pathways
- Flavonoid biosynthesis (map00941)

Comment
- chalcone 3-hydroxylase
